dopexamine
Mus musculus, Comparative Toxicogenomics Database, MeSH C046318

Interactions in context:
- dopexamine inhibits the reaction [Lipopolysaccharides results in increased expression of CXCL2 mRNA] (PMID 11605937)
- dopexamine inhibits the reaction [Lipopolysaccharides results in increased expression of IL6 mRNA] (PMID 11605937)
